Paper: PMC12322630
Pathway figure: Proposed reaction pathway of samarium complex 2a
